Reaction: ACYL-SN-GLYCEROL-3P (MNXM491067) + CoA (MNXM727276) = sn-glycerol 3-phosphate (MNXM66) + Fatty-Acyl-CoA (MNXM729262)
Not balanced or not checked.
Compounds:
- ACYL-SN-GLYCEROL-3P (MNXM491067; seedM:cpd22235), C4H6O7P*, charge -2, SMILES [*]C(=O)OC[C@@H](O)COP(=O)([O-])[O-]
- CoA (MNXM727276; chebi:57287), C21H32N7O16P3S, charge -4, SMILES CC(C)(COP(=O)([O-])OP(=O)([O-])OC[C@H]1O[C@@H](N2C=NC3=C2N=CN=C3N)[C@H](O)[C@@H]1OP(=O)([O-])[O-])[C@@H](O)C(=O)NCCC(=O)NCCS
- sn-glycerol 3-phosphate (MNXM66; chebi:57597), C3H7O6P, charge -2, SMILES O=P([O-])([O-])OC[C@H](O)CO
- Fatty-Acyl-CoA (MNXM729262; seedM:cpd27059), C22H31N7O17P3S*, charge -4, SMILES [*]C(=O)SCCNC(=O)CCNC(=O)[C@H](O)C(C)(C)COP(=O)([O-])OP(=O)([O-])OC[C@H]1O[C@@H](N2C=NC3=C(N)N=CN=C32)[C@H](O)[C@@H]1OP(=O)([O-])[O-]

The same reaction in each source database:
- ModelSEED: Glycerol-3-phosphate + Fatty-Acyl-CoA = CoA + ACYL-SN-GLYCEROL-3P

Names: acyl-CoA:sn-glycerol-3-phosphate 1-O-acyltransferase; 3-glycerophosphate acyltransferase; ACP:sn-glycerol-3-phosphate acyltransferase; RXN-1381.c; alpha-glycerophosphate acyltransferase; glycerol 3-phosphate acyltransferase; glycerol phosphate acyltransferase; glycerol phosphate transacylase; glycerol-3-phosphate O-acyltransferase; glycerophosphate acyltransferase; glycerophosphate transacylase; sn-glycerol 3-phosphate acyltransferase; sn-glycerol-3-phosphate acyltransferase; RXN-1381.p; RXN-1381.d; RXN-1381.m; RXN-1381.r; RXN-1381.v; RXN-1381.e; glycerol-3-phosphate 1-O-acyltransferase
EC numbers: 2.3.1.15 (glycerol-3-phosphate 1-O-acyltransferase)
Source identifiers: ModelSEED rxn23669, ModelSEED rxn23672, ModelSEED rxn28231, ModelSEED rxn28236, ModelSEED rxn28241, ModelSEED rxn37763, ModelSEED rxn38355
MetaNetX MNXR176691
